Biosynthesis of Lucilactaene, Prelucilactaene G, Prelucilactaene H, Prelucilactaene A and 3 more in Fusarium sp.

Organism: Fusarium sp. (NCBI taxon 29916)
Biosynthetic class: PKS
Locus: LC515193.1
Annotation: completeness unknown, quality questionable.

Compounds
- Lucilactaene: C22H27NO6, 401.1838 Da; SMILES C/C=C(\C=C(/C)\C=C\C=C\C=C(/C)\C(=O)[C@@H]1[C@@H]2[C@@](CCO2)(NC1=O)O)/C(=O)OC; bioactivity: Cytotoxicity (tested, not observed), Antiparasitic; structure evidence: Other (knockout strain ) [doi:10.1038/s41429-022-00529-3]; NMR [doi:10.1038/s41429-022-00529-3]; database ids npatlas:NPA009844, pubchem:9909017
- Prelucilactaene G: C21H27NO6, 389.1838 Da; SMILES C(/CO)(=C/C)\C=C(/C)\C=C\C=C\C=C(\C([C@]12O[C@H]1C(O)(CCO)NC2=O)=O)/C; bioactivity: Cytotoxicity (tested, not observed), Antiparasitic; structure evidence: Other (aldehyde dehydrogenase knockout strain (∆luc3)) [doi:10.1038/s41429-022-00529-3]; Mass spectrometry [doi:10.1038/s41429-022-00529-3]; NMR [doi:10.1038/s41429-022-00529-3]; Other (IR) [doi:10.1038/s41429-022-00529-3]
- Prelucilactaene H: C21H27NO6, 389.1838 Da; SMILES C(/C=C/C(/C)=C/C(/CO)=C/C)=C\C=C(/C([C@]12O[C@H]1C(O)(CCO)NC2=O)=O)\C; bioactivity: Cytotoxicity (tested, not observed), Antiparasitic; structure evidence: Other (aldehyde dehydrogenase knockout strain (∆luc3) ) [doi:10.1038/s41429-022-00529-3]; Mass spectrometry [doi:10.1038/s41429-022-00529-3]; NMR [doi:10.1038/s41429-022-00529-3]; Other (IR) [doi:10.1038/s41429-022-00529-3]
- Prelucilactaene A: C21H31NO4, 361.2253 Da; SMILES C(/C)(=C\C)\C=C(/C)\C=C\C=C\C=C(/C)\C(=O)CC(NC(CCO)CO)=O; bioactivity: Cytotoxicity (tested, not observed), Antiparasitic; structure evidence: Other (P450 monooxygenase knockout strain (∆luc2)) [doi:10.1038/s41429-022-00529-3]; Mass spectrometry [doi:10.1038/s41429-022-00529-3]; NMR [doi:10.1038/s41429-022-00529-3]; Other (IR) [doi:10.1038/s41429-022-00529-3]
- Prelucilactaene B: C21H31NO4, 361.2253 Da; SMILES C(/C)(=C\C)\C=C(/C)\C=C\C=C\C=C(/C)\C(=O)CC(NC(CCO)CO)=O; bioactivity: Cytotoxicity (tested, not observed), Antiparasitic (tested, not observed); structure evidence: Other (P450 monooxygenase knockout strain (∆luc2)) [doi:10.1038/s41429-022-00529-3]; Mass spectrometry [doi:10.1038/s41429-022-00529-3]; Other (IR) [doi:10.1038/s41429-022-00529-3]; NMR [doi:10.1038/s41429-022-00529-3]
- Prelucilactaene E: C21H27NO5, 396.1781 Da; SMILES C(/C)(=C/C)\C=C(/C)\C=C\C=C\C=C(\C(C12OC1C(O)(CCO)NC2=O)=O)/C; bioactivity: Cytotoxicity (tested, not observed), Antiparasitic; structure evidence: Other (P450 monooxygenase knockout strain (∆luc2)) [doi:10.1038/s41429-022-00529-3]; NMR [doi:10.1038/s41429-022-00529-3]; Mass spectrometry [doi:10.1038/s41429-022-00529-3]; Other (IR) [doi:10.1038/s41429-022-00529-3]
- Prelucilactaene F: C21H27NO4, 357.1940 Da; SMILES [C@@](C)(=CC)/C=C(\C)/C=C/C=C/C=C(\C)/C(=O)C1C(=O)NC2(CCOC12)O; bioactivity: Cytotoxicity (tested, not observed), Antiparasitic; structure evidence: Other (P450 monooxygenase knockout strain (∆luc2)) [doi:10.1038/s41429-022-00529-3]; NMR [doi:10.1038/s41429-022-00529-3]; Mass spectrometry [doi:10.1038/s41429-022-00529-3]; Other (IR) [doi:10.1038/s41429-022-00529-3]

Genes, in cluster order
- BBQ09581.1 (517 aa, + strand): amino acid permease. predicted role: biosynthetic, additional
- BBQ09582.1 (474 aa, + strand): hypothetical protein
- BBQ09583.1 (275 aa, + strand): molybdenum cofactor biosynthesis protein
- luc8 (BBQ09584.1; 439 aa, + strand): protease
- luc7 (BBQ09585.1; 219 aa, - strand): eEF-1B gamma subunit. predicted role: biosynthetic, additional; domains GST_N_3, GST_C
- luc6 (BBQ09586.1; 419 aa, - strand): esterase. predicted role: biosynthetic, additional; domains PF00561, Abhydrolase_6
- luc5 (BBQ09587.1; 3926 aa, + strand): PKS-NRPS hybrid. predicted role: biosynthetic; domain order PKS_KS(Iterative-KS) - PKS_AT - PKS_DH - cMT - PKS_KR - PKS_PP - Condensation_LCL - AMP-binding - PP-binding - TD
- BBQ09588.1 (163 aa, - strand): hypothetical protein
- luc4 (BBQ09589.1; 564 aa, + strand): MFS transporter. predicted role: transport
- luc3 (BBQ09590.1; 461 aa, + strand): dehydrogenase. predicted role: biosynthetic, additional; domains Aldedh
- luc2 (BBQ09591.1; 509 aa, + strand): P450 monooxygenase. predicted role: biosynthetic, additional; domains p450
- luc1 (BBQ09592.1; 361 aa, + strand): methyltransferase
- BBQ09593.1 (398 aa, + strand): aminotransferase. predicted role: biosynthetic, additional; domain order Aminotran_5

References: PMID 32043422, doi:10.1080/09168451.2020.1725419, doi:10.1038/s41429-022-00529-3